A KEGG ortholog group

Functional classification
- KEGG Orthology (KO) > Not Included in Pathway or Brite > Poorly characterized > Function unknown

This ortholog is uncharacterized protein.
KEGG ortholog K09005

Genes in model organisms
- Synechocystis sp. PCC 6803: slr1236

Cross-references
- COG: COG1430
